Pathway: protoporphyrin-IX biosynthesis
Organism: Nitratiruptor sp. (strain SB155-2)

Class: Porphyrin-containing compound metabolism

Sub-pathway: 5-aminolevulinate from L-glutamyl-tRNA(Glu)
Step 1 of 2: Glutamyl-tRNA reductase, gene hemA (NIS_1024), UniProt A6Q3S5, EC 1.2.1.70
  (S)-4-amino-5-oxopentanoate + tRNA(Glu) + NADP(+) = L-glutamyl-tRNA(Glu) + NADPH + H(+) [RHEA:12344]
  Evidence for the pathway: by sequence model
Step 2 of 2: Glutamate-1-semialdehyde 2,1-aminomutase, gene hemL (NIS_0721), UniProt A6Q2X6, EC 5.4.3.8
  (S)-4-amino-5-oxopentanoate = 5-aminolevulinate [RHEA:14265]
  Cofactors: pyridoxal 5'-phosphate
  Location: Cytoplasm
  Evidence for the pathway: by sequence model

Sub-pathway: coproporphyrinogen-III from 5-aminolevulinate
Step 2 of 4: Porphobilinogen deaminase, gene hemC (NIS_1020), UniProt A6Q3S1, EC 2.5.1.61
  4 porphobilinogen + H2O = hydroxymethylbilane + 4 NH4(+) [RHEA:13185]
  Cofactors: dipyrromethane
  Function: Tetrapolymerization of the monopyrrole PBG into the hydroxymethylbilane pre-uroporphyrinogen in several discrete steps.
  Evidence for the pathway: by sequence model
Step 4 of 4: Uroporphyrinogen decarboxylase, gene hemE (NIS_0486), UniProt A6Q291, EC 4.1.1.37
  uroporphyrinogen III + 4 H(+) = coproporphyrinogen III + 4 CO2 [RHEA:19865]
  Location: Cytoplasm
  Function: Catalyzes the decarboxylation of four acetate groups of uroporphyrinogen-III to yield coproporphyrinogen-III.
  Evidence for the pathway: by sequence model
